Relations between molecules in a Homo sapiens pathway from INOH.
The pairs below are inferred automatically from reactions and complexes. Any citations are for those, not for the pair itself. Where INOH names a whole class, such as kinases, every member is listed, tested or not.

- GTP is consumed under control of GNAS [PMID 11604548]; RGS1, RGS10, RGS11, RGS12, RGS13, RGS14, RGS16, RGS17, RGS18, RGS19, RGS2, RGS20, RGS3, RGS4, RGS5, RGS6, RGS7, RGS8, RGS9 [PMID 8774883, 11604548].
- GTP is used to produce GDP [PMID 8774883, 11604548, 15780592, 17097148, 17604717, 18466115 and 2 more].
- GNAS controls production of GDP [PMID 11604548].
- Each of RGS1, RGS10, RGS11, RGS12, RGS13, RGS14, RGS16, RGS17, RGS18, RGS19, RGS2, RGS20, RGS3, RGS4, RGS5, RGS6, RGS7, RGS8, RGS9 controls production of GDP [PMID 8774883, 11604548].

Genes (20): GNAS, RGS1, RGS10, RGS11, RGS12, RGS13, RGS14, RGS16, RGS17, RGS18, RGS19, RGS2, RGS20, RGS3, RGS4, RGS5, RGS6, RGS7, RGS8, RGS9
Small molecules (2): GDP; GTP

Pathway: Negative regulation of (G alpha GDP-GTP exchange signaling) ( GPCR signaling (G alpha s, PKA and ERK) )